MNXR173039: beta-N-acetylhexosaminidase

Reaction: N-acetyl-D-galactosamine + beta-D-Galactosyl-1,4-beta-D-glucosylceramide = GA2 + H2O
Not balanced or not checked.
Compounds:
- N-acetyl-D-galactosamine (MNXM1105933; chebi:28037), C8H15NO6, charge 0, SMILES CC(=O)N[C@H]1C(O)O[C@H](CO)[C@H](O)[C@@H]1O
- beta-D-Galactosyl-1,4-beta-D-glucosylceramide (MNXM732111; sabiorkM:5507), C31H56NO13*, charge 0, SMILES [*]C(=O)NC(COC1OC(CO)C(OC2OC(CO)C(O)C(O)C2O)C(O)C1O)C(O)C=CCCCCCCCCCCCCC
- GA2 (MNXM730799; sabiorkM:8413), C39H69N2O18*, charge 0, SMILES [*]C(=O)NC(COC1OC(CO)C(OC2OC(CO)C(OC3OC(CO)C(O)C(O)C3NC(C)=O)C(O)C2O)C(O)C1O)C(O)C=CCCCCCCCCCCCCC
- H2O (WATER; mnx:WATER), H2O, charge 0, SMILES [H]O[H]
EC numbers: 3.2.1.52 (beta-N-acetylhexosaminidase)

The same reaction in each source database:
- SABIO-RK 3284: H2O + GA2 = N-Acetylgalactosamine + beta-D-Galactosyl-1,4-beta-D-glucosylceramide
